FBXL3: pathway-derived functional interactions
Reactome functional interaction network. Organism: Homo sapiens.

- FBXL3 acts on [catalysis, same complex, shared input] UBE2A.
- FBXL3 acts on [catalysis, shared input] UBE2D1.
- FBXL3 acts on and is acted on by [catalysis, same complex, shared input] CCDC22, COMMD1, CUL1, DCUN1D3, RBX1, RPS27A, SKP1, UBA52, UBB, UBC.
- FBXL3 acts on and is acted on by [catalysis, shared input] BTRC, CCNF, DTX3L, FBXL12, FBXL13, FBXL14, FBXL15, FBXL16, FBXL18, FBXL19, FBXL20, FBXL21P, FBXL22, FBXL4, FBXL5, FBXL7, FBXL8, FBXO10, FBXO11, FBXO15, FBXO17, FBXO2, FBXO21, FBXO22, FBXO27, FBXO30, FBXO31, FBXO32, FBXO4, FBXO40, FBXO41, FBXO44, FBXO6, FBXO7, FBXO9, FBXW10, FBXW11, FBXW12, FBXW2, FBXW4, FBXW5, FBXW7, FBXW8, FBXW9, HECTD2, HERC5, HERC6, HUWE1, LMO7, LONRF1, MIB2, MYLIP, NEDD4L, RBBP6, RBCK1, RLIM, RNF114, RNF115, RNF144B, RNF19A, RNF19B, RNF213, RNF217, SIAH1, SIAH2, SKP2, SMURF2, SPSB1, TRIM21, TRIM36, TRIM69, TRIP12, UBR2, UNKL, WSB1, ZNRF1, ZNRF2.
- FBXL3 is acted on by [catalysis, inhibition, same complex, shared input] DCUN1D1, NEDD8, UBE2M.
- FBXL3 is acted on by [catalysis] COPS2, COPS3, COPS4, COPS5, COPS6, COPS7A, COPS7B, COPS8, GPS1.
- FBXL3 is functionally linked, without direction, to [same complex, shared input] CAND1, CRY1, CRY2.